MetaCyc pathway: diacylglycerol and triacylglycerol biosynthesis

16 reactions in ModelSEED biochemistry, ordered through shared intermediates.

1. rxn10204 | acyl-CoA:sn-glycerol-3-phosphate 1-O-acyltransferase | Glycerol-3-phosphate + strcoa <=> CoA + 1-octadecanoyl-sn-glycerol 3-phosphate | EC 2.3.1.15; dG'0 0.2 +/- 0.6 kcal/mol (eQuilibrator)
2. rxn37219 | 1-acylglycerolphosphate acyltransferase | strcoa + 1-octadecanoyl-sn-glycerol 3-phosphate <=> CoA + distearoyl phosphatidate | EC 2.3.1.51; dG'0 -0.3 +/- 0.6 kcal/mol (eQuilibrator)
3. rxn23669 | acyl-CoA:sn-glycerol-3-phosphate 1-O-acyltransferase | Glycerol-3-phosphate + Fatty-Acyl-CoA <=> CoA + ACYL-SN-GLYCEROL-3P | EC 2.3.1.15
4. rxn23713 | 1-acylglycerolphosphate acyltransferase | ACYL-SN-GLYCEROL-3P + Fatty-Acyl-CoA <=> CoA + L-PHOSPHATIDATE | EC 2.3.1.51
5. rxn20571 | phosphatidate phosphatase | H2O + L-PHOSPHATIDATE <=> Phosphate + 1,2-Diacyl-sn-glycerol | EC 3.1.3.4
6. rxn19468 | diglyceride O-acyltransferase | 1,2-Diacyl-sn-glycerol + ACYL-COA <=> CoA + Triacylglycerols | EC 2.3.1.20
7. rxn28237 | RXNQT-4382.m | Glycerol-3-phosphate + Palmitoyl-CoA <=> CoA + 1-Palmitoylglycerol 3-phosphate | EC 2.3.1.15; dG'0 0.8 +/- 0.6 kcal/mol (eQuilibrator)
8. rxn37217 | 1-acylglycerolphosphate acyltransferase | Palmitoyl-CoA + 1-Palmitoylglycerol 3-phosphate <=> CoA + dipalmitoyl phosphatidate | EC 2.3.1.51; dG'0 0.4 +/- 0.6 kcal/mol (eQuilibrator)
9. rxn20572 | phosphatidate phosphatase | H2O + dipalmitoyl phosphatidate => Phosphate + 1,2-dipalmitoylglycerol | EC 3.1.3.4; dG'0 -3.7 +/- 0.3 kcal/mol (eQuilibrator)
10. rxn36691 | diglyceride O-acyltransferase | Palmitoyl-CoA + 1,2-dipalmitoylglycerol <=> CoA + glycerol tripalmitate | EC 2.3.1.20; dG'0 -0.7 +/- 0.6 kcal/mol (eQuilibrator)
11. rxn36690 | diglyceride O-acyltransferase | Butyryl-CoA + 1,2-dibutyrin <=> CoA + Tributyrin | EC 2.3.1.20; dG'0 -1.3 +/- 0.6 kcal/mol (eQuilibrator)
12. rxn45349 | unnamed reaction | Glycerol-3-phosphate + ACYL-COA <=> CoA
13. rxn22841 | RXN-12383.c | 2 1,2-Diacyl-sn-glycerol <=> CPD-409 + Triacylglycerols | EC 2.3.1.-
14. rxn23276 | diacylglycerol kinase (CTP dependent) | CTP + 1,2-Diacyl-sn-glycerol <=> H+ + CDP + L-PHOSPHATIDATE | EC 2.7.1.174
15. rxn23718 | RXN-1641.c | 1,2-Diacyl-sn-glycerol + Lecithin <=> 2-Lysophosphatidylcholines + Triacylglycerols | EC 2.3.1.158
16. rxn41772 | unnamed reaction | ACYL-COA + ACYL-SN-GLYCEROL-3P <=> CoA + L-PHOSPHATIDATE

Classes: Fatty Acid and Lipid Biosynthesis